Pathway figure: Silver nanomaterials: synthesis and (electro/photo) catalytic applications
Paper: Silver nanomaterials: synthesis and (electro/photo) catalytic applications. Rakesh Kumar Sharma, et al. Chem Soc Rev. ;50(20):11293-11380. PMC8942099, F7

Caption: Synthetic pathway used to produce differently supported Ag nanocomposite materials: (a) fabrication of a reduced graphene oxide–silver nanoparticle (rGO–Ag) composite and (b) schematic illustration of the synthesis of MnO2 nanowire supported Ag NPs.
